microRNA: hsa-miR-762
Species: Mus musculus
Database: miRTarBase
Content: experimentally tested microRNA to target interactions; genes are those of the organism named

Weak evidence from HITS-CLIP聽, PMID 24038734 (1):
- Mill2 (MHC I like leukocyte 2)
